# Caffeoyl-CoA O-methyltransferase (Caffeoyl-CoA O-methyltransferase 1, CCOAOMT1, UniProt O49499)

Organism: Arabidopsis thaliana
EC: 2.1.1.104

## Reactions catalysed
Caffeoyl-CoA + S-Adenosylmethionine => Feruloyl-CoA + S-Adenosylmethionine
S-Adenosylmethionine + Caffeoyl-CoA => S-Adenosylhomocysteine + Feruloyl-CoA
5-Hydroxyferuloyl-CoA + S-Adenosylmethionine => S-Adenosylhomocysteine + Sinapoyl-CoA

## Function
Methylates caffeoyl-CoA to feruloyl-CoA. Has a very low activity with caffeic acid and esculetin. Involved in scopoletin biosynthesis in roots. It uses a divalent metal cation as a cofactor.